NGF
Organism: Homo sapiens
Protein name: Beta-nerve growth factor

Ligands in cell-cell communication lists:
- NGFR (Tumor necrosis factor receptor superfamily member 16): listed by HPMR (via LIANA); most lists have ligand and receptor the other way round
- NTRK1 (High affinity nerve growth factor receptor): listed by HPMR (via LIANA); most lists have ligand and receptor the other way round